Pathway figure: Ras/PKA and Gpa2 pathways
Paper: Nutritional Control of Growth and Development in Yeast. James R. Broach. Genetics. 2012 Sep;192(1):73-105. PMC3430547, F2
Candidate Homo sapiens genes, from OCR of the figure and alias matching: KRAS, HRAS, NRAS, GPHA2, MTG1, TBL1XR1, CDC25C, RASGRF1, CDC25A, CDC25B, APRT, MFAP1, PDE1A, PDE1B, PDE1C, ATP8A2, CRTC1, HIPK3, CNOT8, POPDC2, PYDC2

Caption: The Ras/PKA and Gpa2 pathways. The Ras/PKA pathway plays a central role in regulating growth vs. quiescence in response to the quality and quantity of the available carbon source, primarily by stimulating mass accumulation and inhibiting the stress response. The major input proceeds through Ras, likely in response to glucose-stimulated intracellular acidification, with minor input through the G-protein coupled receptor, Gpr1. Sch9 also mediates the cell growth response to glucose but the indicated link is only speculative. Red dots signify phosphorylation.
